A compound

[Properties]
  Formula: C50H62N4O13
  Exact mass: 926.4313
  Mol weight: 927.0463

[Pathways]
  Rifamycins (map07023)

Name of this compound: Krm 1657
KEGG compound C14539

[Cross-references]
  CAS: 133633-12-2
  PubChem: 17395539
  ChEBI: 34806
  NIKKAJI: J406.602B
